Regulon: MetR regulon
Species: Ralstonia solanacearum GMI1000
Database: RegPrecise 3
Biological process: Methionine biosynthesis
Effector: Homocysteine
Regulator family: LysR
Regulator locus tag: RSp0677
Regulog: MetR - Ralstonia
Regulator type: Transcription factor
Size: 2 genes in 2 operons
Method: comparative genomics reconstruction; positions are relative to the first gene's start codon

Regulated operons:
- metE. Site: TATGAATTCAATTCAAC at -94 (score 5.5). Genes: metE (RSp0676): 5-methyltetrahydropteroyltriglutamate--homocysteine methyltransferase (EC 2.1.1.14).
- metR. Site: GTTGAATTGAATTCATA at -38 (score 5.5). Genes: metR (RSp0677): Homocysteine-responsive transcriptional regulator of methionine metabolism, LysR family.
